The proposed biosynthetic pathway of 1
Biosynthesis of antibiotic chuangxinmycin from Actinoplanes tsinanensis. Yuanyuan Shi, et al. Acta Pharm Sin B. 2018 Mar;8(2):283-294. PMC5925218, F7

The proposed biosynthetic pathway of 1. (A) Activation of cxn cluster-situated SCP CxnE. (B) The proposed biosynthetic pathway of 1.

Automatic matches of the figure's words to Homo sapiens gene names (unchecked): APRT, MFAP1, ATP8A2, GAD1, SLC50A1, UCN3
